Reaction: Epo-EpoR_i complex <-> EpoR + Epo (SABIO-RK)

Mus musculus: enzyme, Epo (P07321), Epor (P14753), Epo (P07321), Epor (P14753). Source: Covering a broad dynamic range: information processing at the erythropoietin receptor (PMID 20488988).
  Epo-EpoR_i complex => Epo + EpoR; tissue BaF3 cell; rate const. 0.0001655 ± 5e-07 s^-1